MSX2 (msh homeobox 2)
Signalling relations curated in SPIKE. Organism: Homo sapiens.

Interacts with: SPEN (IP) [PMID 16713569]; GTF2F2 (IP) [PMID 16189514]; PIAS2 (IP) [PMID 16189514]; GTF2F1 (IP) [PMID 16189514]; MAGED1 (IP) [PMID 16713569]; DLX5 (IP) [PMID 16189514]